Complex: Phenylalanine-4-hydroxylase
Organism: Homo sapiens
Source: CORUM
Cell line: in vitro system, human PAH gene overexpressed in Escherichia coli BL21
Purification: x-ray crystallography
Reference: PMID 9642259
The homotetrameric enzyme phenylalanine hydroxylase (PAH) catalyzes the conversion of L-phenylalanine to L-tyrosine, the rate-limiting step in the oxidative degradation of phenylalanine. PAH crystallizes as a tetramer with each monomer consisting of a catalytic and a tetramerization domain. (PMID: 9642259).
Synonyms: Phenylalanine hydroxylase (EC 1.14.16.1); PAH homotetramer
Functions: phenylalanine 4-monooxygenase activity; L-phenylalanine catabolic process; tyrosine biosynthetic process
Disease: Mutations in the PAH gene leading to impaired function of the hepatic enzyme phenylalanine hydroxylase, are the cause of phenylketonuria (PMID: 35854334).
Drugs: Sapropterin is a synthetic form of tetrahydrobiopterin (BH4), the natural cofactor for the enzyme phenylalanine hydroxylase (PAH). Treatment with sapropterin led to increased PAH activity and accelerated oxidation of Phe, thus lowering the baseline Phe level in the plasma of patients with phenylketonuria (PMID: 17846916). Sapropterin is used for the treatment of phenylketonuria (PMID:21967857).

Subunits (1):
- PAH (phenylalanine hydroxylase): Phenylalanine-4-hydroxylase
